Transcription factor: SALL3 (spalt like transcription factor 3)
Organism: Homo sapiens
Source: CollecTRI
Content: signed transcription factor to target gene interactions collected from curated and text-mined resources

Repressed targets (1):
- HDAC9 (histone deacetylase 9): TRRUST; PMID 18332107

Targets with no sign in the literature, counted as activated by default (10):
- CYC1 (cytochrome c1): ExTRI; PMID 2159470
- CYP11A1 (cytochrome P450 family 11 subfamily A member 1): ExTRI; PMID 11864972
- SST (somatostatin): ExTRI; PMID 23738017
- TH (tyrosine hydroxylase): ExTRI; PMID 21701790
- SLC25A5 (solute carrier family 25 member 5): ExTRI; PMID 23738017
- CDH1 (cadherin 1): ExTRI; PMID 22522110
- OPN1LW (opsin 1, long wave sensitive): ExTRI; PMID 21558380
- SALL4 (spalt like transcription factor 4): ExTRI; PMID 22128185
- SALL3 (spalt like transcription factor 3): ExTRI; PMID 22128185
- DNMT3A (DNA methyltransferase 3 alpha): TRRUST; PMID 19139273
